phosphonoacetate degradation (MetaCyc pathway)

1 reaction in ModelSEED biochemistry, ordered through shared intermediates.

1. H2O + Fosfonet => Phosphate + Acetate + H+
  Phosphonoacetate phosphonohydrolase, rxn00228; EC 3.11.1.2

Classes: Phosphorus Compound Metabolism; Inorganic Nutrient Metabolism; Degradation/Utilization/Assimilation